Organism: Bacillus cytotoxicus (strain DSM 22905 / CIP 110041 / 391-98 / NVH 391-98)

Sub-pathway: heme A from heme O
Step 1 of 1: Heme A synthase, gene ctaA (Bcer98_2648), UniProt A7GRX4, EC 1.17.99.9
  Fe(II)-heme o + 2 A + H2O => Fe(II)-heme a + 2 AH2 [RHEA:63388]
  Cofactors: heme b
  Location: Cell membrane; Multi-pass membrane protein
  Evidence for the pathway: by sequence model

Pathway: heme A biosynthesis (porphyrin-containing compound metabolism) in Bacillus cytotoxicus (strain DSM 22905 / CIP 110041 / 391-98 / NVH 391-98).
